CYTIP (Homo sapiens): relations recorded in Comparative Toxicogenomics Database
Gene-to-gene relations here were derived automatically, often by joining two papers through a shared chemical. They need not mean that one gene acts on the other.

CYTIP is affected by 1,4-phenylenediamine [PMID 19371601]; 1-chloro-2,4-dinitrobenzene [PMID 17374397, 19371601]; 1-fluoro-2,4-dinitrobenzene [PMID 21362464]; 4-(ethoxymethylene)-2-phenyloxazol-5-one [PMID 17374397]; CGP 52608 [PMID 28238834]; FREE Fe [PMID 20368581]; Iron [PMID 20368581]; aldehyde [PMID 25014914]; all-trans-retinoic acid [PMID 33167477]; ammonium hexachloroplatinate [PMID 19371601]; benzo[a]pyrene [PMID 21839799, 27901495, 32234424]; bisphenol A [PMID 25181051, 25594700, 31601247, 31715268]; bortezomib [PMID 20977926]; butanal [PMID 26079696]; cisplatin [PMID 27594783]; disodium selenite [PMID 18175754]; diuron [PMID 35967413]; ethyl methanesulfonate [PMID 23649840]; formaldehyde [PMID 23649840]; fulvestrant [PMID 31601247]; kojic acid [PMID 16595896]; lipopolysaccharide [PMID 21362464]; methyl methanesulfonate [PMID 23649840]; naphthoquinone [PMID 23811387]; nickel atom [PMID 25583101].
CYTIP is affected by nickel sulfate [PMID 17374397]; paraquat [PMID 34097952]; pentanal [PMID 26079696]; propanal [PMID 26079696]; rigosertib [PMID 22351695]; rotenone [PMID 29955902]; silicon dioxide [PMID 25895662]; sodium arsenite [PMID 28589171]; testosterone enanthate [PMID 17440010]; zoledronic acid [PMID 24714768].
CYTIP is in a complex with RORA.